GMP biosynthesis in Prochlorococcus marinus (strain AS9601)

Class: Purine metabolism

Sub-pathway: GMP from XMP (L-Gln route)
Step 1 of 1: GMP synthase [glutamine-hydrolyzing], gene guaA (A9601_00361), UniProt A2BNG3, EC 6.3.5.2
  XMP + L-glutamine + ATP + H2O = GMP + L-glutamate + AMP + diphosphate + 2 H(+) [RHEA:11680]
  Evidence for the pathway: by sequence model
